Pathway figure: Exogenous and self-DNA sensing pathways are dampened in bat cells
Paper: Novel Insights Into Immune Systems of Bats. Arinjay Banerjee, et al. Front Immunol. 2020;11:26. PMC7025585, F2
Candidate Homo sapiens genes, from OCR of the figure and alias matching: MNDA, LRRFIP1, AIM2, TLR9, STAT2, RIGI, NLRP3

Caption: Exogenous and self-DNA sensing pathways are dampened in bat cells. In human cells, endosomal TLR9 () and cytosolic receptors from the PYHIN family () [absent in melanoma 2 (AIM2), IFN-inducible gene 16 (IFI16), myeloid cell nuclear differentiation antigen (MNDA) and IFN-inducible protein X (IFIX)], cyclic GMP-AMP synthase (cGAS) (), DNA-dependent activator of IFN-regulatory factor (DAI) (), RNA polymerase III (PolIII) (), LRR binding FLII interacting protein 1 (Lrrfip1) (), DDX41 (), DExH-Box helicase 9 (DHX9) and DEAH-Box helicase 36 (DHX36) () can detect exogenous and self-DNA (, ). On binding to DNA, these receptors signal through adaptor proteins to activate cellular kinases, such as TANK-binding kinase 1 protein (TBK1), which in-turn activates transcription factors, such as interferon regulatory factor 3 (IRF3) or IRF7 and nuclear factor kappa-light-chain-enhancer of activated B cells (NFκB) to induce expression of antiviral interferons (IFNs) and pro-inflammatory cytokines, respectively. PYHIN family of cytosolic receptors signal through STING and the NLRP3 inflammasome. This family of receptors has been negatively selected for and lost in the genomic sequences of bats (). A downstream signal mediator of cGAS, stimulator of IFN genes (STING) is less functional in bat cells, relative to human cells (). The attenuated function of STING would likely extend to other DNA sensors that signal through STING, such as DDX41, DHX9, DHX36, and DAI. The presence and function of additional homologs of DNA sensors, such as TLR9, PolIII, and Lrrfip1 have not been characterized in bats. In the figure, red arrows indicate a dampened response in the pathway, relative to human cells. Question marks (?) highlight pathways and molecular homologs that have not yet been characterized or identified in bats. The data have been compiled from studies in different species and one finding may not represent a universal bat response. ER, endoplasmic reticulum.
